KCNJ11-ABCC8 complex
Organism: Mammalia
Source: CORUM 5.0

Subunits:
1. ABCC8
2. Kcnj11